Decreased, bicarbonate leads to Reduced, mucosal defense
Key event relationship 1540, AOP-Wiki
Upstream event: Decreased, bicarbonate
Downstream event: Reduced, mucosal defense

Part of:
- NSAID induced PTGS1 inactivation to gastric ulcer (AOP 227)